# Daci_3836 regulon

Organism: Variovorax paradoxus S110
Source: RegPrecise 3
Regulator type: Transcription factor
Size: 10 genes in 1 operons
Method: comparative genomics reconstruction; positions are relative to the first gene's start codon

Regulated operons:
Operon uahA-Vapar_0266-Vapar_0267-Vapar_0268-Vapar_0269-Lcho_3026-Lcho_3025-Lcho_3024-Lcho_3023-Lcho_3022
  Site: ACTTGTACACAAGT at -25 (score 5)
  uahA (Vapar_0265): Allophanate hydrolase (EC 3.5.1.54)
  Vapar_0266: ABC transporter substrate binding protein, periplasmic component
  Vapar_0267: ABC transporter, permease protein
  Vapar_0268: ABC transporter ATP-binding protein
  Vapar_0269: hypothetical protein
  Lcho_3026 (Vapar_0270): ABC transporter, periplasmic ligand binding protein, Bmp family
  Lcho_3025 (Vapar_0271): ABC transporter, permease protein
  Lcho_3024 (Vapar_0272): ABC transporter, permease protein
  Lcho_3023 (Vapar_0273): Isochorismatase hydrolase (EC 3.3.2.1)
  Lcho_3022 (Vapar_0274): ABC transporter ATP-binding protein

Regulator family: GntR/Others
Regulator locus tag: Vapar_0276
Regulog: Daci_3836 - Comamonadaceae
